Inhibition, Iodotyrosine deiodinase (IYD) leads to Thyroxine (T4) in serum, Decreased
Key event relationship 2476, AOP-Wiki
Upstream event: Inhibition, Iodotyrosine deiodinase (IYD)
Downstream event: Thyroxine (T4) in serum, Decreased

Taxa (evidence): African clawed frog

Part of:
- Iodotyrosine deiodinase (IYD) inhibition leading to altered amphibian metamorphosis (AOP 188)